Regulon: LtbR regulon
Species: Bifidobacterium angulatum DSM 20098
Database: RegPrecise 3
Biological process: Leucine biosynthesis
Regulator family: IclR
Regulator locus tag: BIFANG_00090
Regulog: LtbR - Bifidobacteriaceae
Regulator type: Transcription factor
Regulation mode: repressor
Size: 1 genes in 1 operons
Method: comparative genomics reconstruction; positions are relative to the first gene's start codon

Regulated operons:
Operon leuC
  Site: CATCTCACATAGTGAAATG at -168 (score 6.4)
  leuC (BIFANG_00091): 3-isopropylmalate dehydratase large subunit (EC 4.2.1.33)
